citronellol degradation

Organisms with evidence: Pseudomonas aeruginosa PAO1
Source: MetaCyc
The source copy stores no step order; order and directions below are inferred from shared metabolites.

Identifier: PWY-6670
Synonyms: acyclic terpene utilization pathway
Pathway class: Terpenoid Degradation
Expected taxonomic range: Bacteria
Key reactions: citronellyl-CoA dehydrogenase

Reaction steps:
1. citronellol + an oxidized unknown electron carrier => citronellal + a reduced unknown electron carrier (EC 1.1.99.-; RXN-11912)
   enzyme: citronellol dehydrogenase, gene not recorded
2. citronellal + an oxidized unknown electron carrier + H2O => citronellate + a reduced unknown electron carrier + H+ (EC 1.1.99.-; RXN-11913)
   enzyme: citronellal dehydrogenase, gene not recorded
3. citronellate + coenzyme A + ATP => citronellyll-CoA + AMP + diphosphate (EC 6.2.1.-; RXN-11914)
   enzyme: citronellyl-CoA ligase, gene not recorded
4. citronellyll-CoA + an oxidized electron-transfer flavoprotein + H+ => cis-geranyl-CoA + a reduced electron-transfer flavoprotein (EC 1.3.8.-; RXN-11915)
   enzyme: citronellyl-CoA dehydrogenase [Pseudomonas aeruginosa], encoded by atuD (Q9HZV8); cofactors: FAD

Genes (1): atuD
